Chlorophyll biosynthesis in Nephroselmis olivacea (Green alga)

Class: Porphyrin-containing compound metabolism

Member: Magnesium-chelatase subunit ChlI, gene chlI, UniProt Q9TL08, EC 6.6.1.1
  protoporphyrin IX + Mg(2+) + ATP + H2O = Mg-protoporphyrin IX + ADP + phosphate + 3 H(+) [RHEA:13961]
  Regulation: Redox regulation; active in reducing conditions, inactive in oxidizing conditions. Thioredoxins f and m mediate the reversible reductive activation of oxidized CHLI (By similarity).
  Location: Plastid, chloroplast
  Function: Involved in chlorophyll biosynthesis. Catalyzes the insertion of magnesium ion into protoporphyrin IX to yield Mg-protoporphyrin IX. The magnesium-chelatase is a complex of three subunits, CHLI, CHLD and CHLH. The reaction takes place in two steps, with an ATP-dependent activation followed by an ATP-dependent chelation step (By similarity).
